GC, group-specific component (vitamin D binding protein) (Macaca mulatta)
============================================================

Lipid-related gene in the LIPID MAPS Proteome Database (LMP014132). Gene ID 705708. UniProt F6WR34.

Alternate names: group-specific component (vitamin D binding protein);
Map Location: chromosome:5
GO function: calcidiol binding (IEA); vitamin transporter activity (IEA)
GO process: vitamin D metabolic process (IEA)
GO component: blood microparticle (IEA); extracellular vesicular exosome (IEA)
Domains: ALB/AFP/VDB; Serum albumin, N-terminal; Serum albumin, conserved site; Serum albumin-like; Vitamin D binding protein, domain III; Vitamin D-binding protein